Pathway: 1-deoxy-D-xylulose 5-phosphate biosynthesis
Organism: Aeromonas salmonicida (strain A449)

Class: Metabolic intermediate biosynthesis

Sub-pathway: 1-deoxy-D-xylulose 5-phosphate from D-glyceraldehyde 3-phosphate and pyruvate
Step 1 of 1: 1-deoxy-D-xylulose-5-phosphate synthase, gene dxs (ASA_0990), UniProt A4SJP9, EC 2.2.1.7
  D-glyceraldehyde 3-phosphate + pyruvate + H(+) = 1-deoxy-D-xylulose 5-phosphate + CO2 [RHEA:12605]
  Cofactors: Mg(2+), thiamine diphosphate
  Function: Catalyzes the acyloin condensation reaction between C atoms 2 and 3 of pyruvate and glyceraldehyde 3-phosphate to yield 1-deoxy-D-xylulose-5-phosphate (DXP).
  Evidence for the pathway: by sequence model
